Foxd3: innate immunity interactions
Curated in InnateDB. Organism: Mus musculus.

Foxd3 interacts with Il10 (physical association; Il10 dna). chromatin immunoprecipitation assay, B cell, spleen, PMID 27995618